Organism: Homo sapiens

Steps, following the curated links (steps without a link are placed after those that make their inputs):

(1) TP receptor can bind thromboxane
Equation: TXA2 [extracellular region] + TBXA2R [plasma membrane] => TBXA2R:TXA2 [plasma membrane]
Thromboxane (TBXA2) is a potent stimulator for platelet aggregation and clot formation and also plays a role in vascular tone. The thromboxane receptor TP (Hirata et al. 1991) is found on the surface of vascular endothelium, platelets and in the placenta. Once bound to its ligand, TP's effects are mediated via coupling to G q/11 activation of a phosphatidylinositol-calcium second messenger system (Kinsella BT et al, 1997). TP signaling also involves G12/13 signaling; selective activation of G12/13 results in dense granule release in a mechanism that is independent of Gq/phospholipase C. The downstream mechanism for this is thought to be RhoA mediated activation of PKCdelta, as PAR-mediated dense granule release is inhibited if RhoA is blocked, and RhoA regulates PKCdelta T505 phosphorylation (Jin et al. 2009).
Where:
  TXA2 = thromboxane A2(1-)
  TBXA2R:TXA2 = complex of TXA2, TBXA2R
PMID: 19073150, 1825698, 9152406
Next: step 2, step 5
Leads on, in another pathway, to: Liganded G12/13-activating GPCRs bind inactive heterotrimeric G-protein G12/13

(2) Activated TP receptor binds G-protein G13
Equation: TBXA2R:TXA2 + Heterotrimeric G-protein G13 (inactive) => TP receptor:Thromboxane A2:G-protein G13 (inactive)
Location: plasma membrane
The thromboxane receptor (TP) can activate G12 and G13.
Where:
  Heterotrimeric G-protein G13 (inactive) = complex of G-protein alpha (13):GDP, G-protein beta-gamma complex
  G-protein alpha (13):GDP = complex of GDP, GNA13
  G-protein beta-gamma complex = complex of G-protein gamma subunit, GNB
  G-protein gamma subunit = any of GNG2, GNG3, GNG4, GNG5, GNG7, GNG8, GNGT2, GNG10, GNG11, GNG12, GNG13, GNGT1
  GNB = any of GNB1, GNB2, GNB3, GNB4, GNB5
  TP receptor:Thromboxane A2:G-protein G13 (inactive) = complex of TBXA2R:TXA2, Heterotrimeric G-protein G13 (inactive)
PMID: 16212421, 16418336
Next: step 3

(3) G13 activation by TP receptor
Equation: GTP [cytosol] + TP receptor:Thromboxane A2:G-protein G13 (inactive) [plasma membrane] => TP receptor:Thromboxane A2:G-protein G13 (active) [plasma membrane] + GDP [cytosol]
Catalysed by: TP receptor:Thromboxane A2:G-protein G13 (inactive) [plasma membrane], guanyl-nucleotide exchange factor activity (active unit: TBXA2R)
The G-protein alpha subunit exchanges GDP for GTP
Where:
  TP receptor:Thromboxane A2:G-protein G13 (active) = complex of TBXA2R:TXA2, Heterotrimeric G-protein G13 (active)
  Heterotrimeric G-protein G13 (active) = complex of G-protein alpha (13):GTP, G-protein beta-gamma complex
  G-protein alpha (13):GTP = complex of GTP, GNA13
PMID: 16418336
Next: step 4

(4) Dissociation of the TP:G13 complex
Equation: TP receptor:Thromboxane A2:G-protein G13 (active) [plasma membrane] => G-protein alpha (13):GTP [plasma membrane] + TXA2 [extracellular region] + TBXA2R [plasma membrane] + G-protein beta-gamma complex [plasma membrane]
The classical view of G-protein signalling is that the G-protein alpha subunit dissociates from the beta:gamma dimer. Activated G alpha (s) and the beta:gamma dimer then participate in separate signaling cascades. Although G protein dissociation has been contested (e.g. Bassi et al. 1996), recent in vivo experiments have demonstrated that dissociation does occur, though possibly not to completion (Lambert 2008).
PMID: 8736705, 18577758
Leads on, in another pathway, to: LARG activation by G alpha 12/13; G alpha (12/13) auto-inactivates by hydrolysing GTP to GDP; G alpha (13) activates Rho guanine nucleotide exchange factor 1 (p115-RhoGEF)

(5) Activated TP receptor binds G-proten Gq
Equation: TBXA2R:TXA2 + Heterotrimeric G-protein Gq/11 (inactive) => TP receptor:Thromboxane A2:G-protein Gq (inactive)
Location: plasma membrane
The TP receptor can activate Gq leading to stimulation of Phospholipase C and consequent increase in intracellular calcium.
Where:
  Heterotrimeric G-protein Gq/11 (inactive) = complex of G-protein alpha (q/11):GDP, G-protein beta-gamma complex
  G-protein alpha (q/11):GDP = complex of G-protein alpha (q/11/14/15), GDP
  G-protein alpha (q/11/14/15) = any of GNA11, GNA14, GNA15, GNAQ
  TP receptor:Thromboxane A2:G-protein Gq (inactive) = complex of TBXA2R:TXA2, Heterotrimeric G-protein Gq/11 (inactive)
PMID: 9152406, 1851174
Next: step 6

(6) Gq activation by TP receptor
Equation: GTP [cytosol] + TP receptor:Thromboxane A2:G-protein Gq (inactive) [plasma membrane] => GDP [cytosol] + TP receptor:Thromboxane A2:G-protein Gq (active) [plasma membrane]
Catalysed by: TP receptor:Thromboxane A2:G-protein Gq (inactive) [plasma membrane], guanyl-nucleotide exchange factor activity (active unit: TBXA2R)
The G-protein alpha subunit exchanges GDP for GTP
Where:
  TP receptor:Thromboxane A2:G-protein Gq (active) = complex of TBXA2R:TXA2, Heterotrimeric G-protein Gq (active)
  Heterotrimeric G-protein Gq (active) = complex of G-protein alpha (q/11): GTP, G-protein beta-gamma complex
  G-protein alpha (q/11): GTP = complex of GTP, G-protein alpha (q/11/14/15)
PMID: 9152406
Next: step 7

(7) Dissociation of the TP:Gq complex
Equation: TP receptor:Thromboxane A2:G-protein Gq (active) [plasma membrane] => G-protein alpha (q/11): GTP [plasma membrane] + TXA2 [extracellular region] + TBXA2R [plasma membrane] + G-protein beta-gamma complex [plasma membrane]
The classical view of G-protein signalling is that the G-protein alpha subunit dissociates from the beta:gamma dimer. Activated G alpha (s) and the beta:gamma dimer then participate in separate signaling cascades. Although G protein dissociation has been contested (e.g. Bassi et al. 1996), recent in vivo experiments have demonstrated that dissociation does occur, though possibly not to completion (Lambert 2008).
PMID: 8736705, 18577758
Leads on, in another pathway, to: G alpha (q) auto-inactivates by hydrolysing GTP to GDP; G alpha (q) binds to Trio family RhoGEFs; GRK2 sequesters activated Gq; G alpha (q) inhibits PI3K alpha; GRK5 sequesters activated Gq; PLC beta is activated by G alpha (q)

(8) AAMP binds to TBXA2R
Equation: AAMP [cytosol] + TBXA2R-alpha,TBXA2R-beta [plasma membrane] => TBXA2R-alpha,TBXA2R-beta:AAMP [plasma membrane]
Inhibited by: TXA2 [extracellular region]
AAMP (Angio-associated migratory cell protein) binds to both the TP-alpha and TP-beta isoforms which arise due to differential splicing of a primary RNA transcript encoded by the TBXA2R (thromboxane A2 receptor) gene. Their association with AAMP is dependent on common (residues 312-328) and unique (residues 366-392 of TP-beta) sequences within the variant carboxyl-terminal domains of TP-alpha and TP-beta. Stimulation of the TPs with U46619, a stable mimetic of thromboxane (TX) A2, leads to a transient dissociation of AAMP from both the TP-alpha nad TP-beta isoforms, coinciding with a transient redistribution of AAMP from its localization in an intracellular fibrous network. Down-regulation of AAMP reduces coronary artery smooth muscle migration, an effect that is further enhanced in the presence of U46619, while VEGF-mediated migration is not affected. AAMP and TXA2 can independently activate RHOA signaling. (Reid et al. 2011).
Where:
  TBXA2R-alpha,TBXA2R-beta = any of TBXA2R-alpha, TBXA2R-beta
  TBXA2R-alpha,TBXA2R-beta:AAMP = complex of AAMP, TBXA2R-alpha,TBXA2R-beta
PMID: 21172430
Follows, from another pathway: AAMP gene expression is positively regulated by VEGF

Members (24): AAMP, GNA11, GNA13, GNA14, GNA15, GNAQ, GNB1, GNB2, GNB3, GNB4, GNB5, GNG10, GNG11, GNG12, GNG13, GNG2, GNG3, GNG4, GNG5, GNG7, GNG8, GNGT1, GNGT2, TBXA2R

Pathway: Thromboxane signalling through TP receptor
Reactome R-HSA-428930

Part of: Signal amplification

Thromboxane (TXA2) binds to the thromboxane receptor (TP). There are 2 splice variant forms of TP, differing in their cytoplasmic carboxyl terminal tails. TP beta was first identified in endothelial cells. TP alpha was identified in platelets and placenta. The major signalling route for TP is Gq-mediated stimulation of PLC and consequent increase in cellular calcium. TP also couples to G13, leading to stimulation of Rho and Rac.
PMID: 18374420, 14751539